One subsystem of iCHOv1, a genome-scale metabolic model of Cricetulus griseus: 150 reactions and 58 genes.

reaction | equation | compartment | EC | gene rule | PMID
UDP-GlcNAc:betaGal beta-1,3-N-acetylglucosaminyltransferase 3, Golgi apparatus | D-galactosyl-N-acylsphingosine + UDPgalactose -> Digalactosylceramide + H+ + UDP | golgi apparatus | - | B3gnt3 | -
Dehydrodolichyl diphosphate synthase 1 | Farnesyl diphosphate + 16 Isopentenyl diphosphate -> Dehydrodolichol diphosphate + 16 Diphosphate | cytosol | - | Dhdds | -
Dehydrodolichol diphosphate phosphatase (CHO) | Dehydrodolichol diphosphate + H2O -> Dehydrodolichol phosphate + H+ + Phosphate | cytosol | - | - | -
Dehydrodolichol phosphate phosphatase (CHO) | Dehydrodolichol phosphate + H2O -> Dehydrodolichol + Phosphate | cytosol | - | - | -
Dehydrodolichol reductase (CHO) | Dehydrodolichol + H+ + NADPH -> Dolichol C15H28O + NADP+ | cytosol | - | - | -
Dolichol diffusion, human (CHO) | Dolichol C15H28O [endoplasmic reticulum] <-> Dolichol C15H28O [cytosol] | several | - | - | -
Dolichol kinase | CTP + Dolichol C15H28O -> CDP + Dolichol phosphate C15H27O4P + H+ | cytosol | 2.7.1.108 | Dolk | -
Dolichyl-phosphate beta-D-mannosyltransferase | Dolichol phosphate C15H27O4P + GDP-D-mannose -> Dolichyl phosphate D mannose C21H38O9P + GDP | cytosol | - | Dpm3 and Dpm2 and Dpm1 | -
Dolichol-phosphate mannose flippase (CHO) | Dolichyl phosphate D mannose C21H38O9P [cytosol] -> Dolichyl phosphate D mannose C21H38O9P [endoplasmic reticulum] | several | - | - | -
Dolichyl-phosphate-mannose-glycolipid alpha-mannosyltransferase (CHO) | Dolichyl phosphate D mannose C21H38O9P + (alpha-D-Mannosyl)4-beta-D-mannosyl-diacetylchitobiosyldiphosphodolichol -> Dolichol phosphate C15H27O4P + H+ + (alpha-D-Mannosyl)5-beta-D-mannosyl-diacetylchitobiosyldiphosphodolichol | endoplasmic reticulum | - | Alg3 | -
Dolichol-phosphate phosphohydrolase, human (CHO) | Dolichol phosphate C15H27O4P + H2O -> Dolichol C15H28O + Phosphate | endoplasmic reticulum | - | - | -
Dolichol phosphate flippase (CHO) | Dolichol phosphate C15H27O4P [endoplasmic reticulum] -> Dolichol phosphate C15H27O4P [cytosol] | several | - | - | -
UDP-GlcNAc:dolichol-phosphate GlcNAc phosphotransferase (CHO) | Dolichol phosphate C15H27O4P + UDP-N-acetyl-D-glucosamine -> N-Acetyl-D-glucosaminyldiphosphodolichol + UMP | cytosol | - | Dpagt1 | -
UDP-GlcNAc:N-acetyl-D-glucosaminyl diphosphodolichol N-acetyl-D-glucosaminyltransferase | N-Acetyl-D-glucosaminyldiphosphodolichol + UDP-N-acetyl-D-glucosamine -> N,N'-Diacetylchitobiosyldiphosphodolichol + H+ + UDP | cytosol | 2.4.1.141 | LOC100773644 and Alg13 | -
GDPmannose:chitobiosyldiphosphodolichol beta-D-mannosyltransferase (CHO) | N,N'-Diacetylchitobiosyldiphosphodolichol + GDP-D-mannose -> GDP + H+ + Beta-D-Mannosyldiacetylchitobiosyldiphosphodolichol | cytosol | - | Alg1 | -
Glycolipid 1,3-alpha-D-mannosyltransferase (CHO) | GDP-D-mannose + Beta-D-Mannosyldiacetylchitobiosyldiphosphodolichol -> GDP + H+ + Alpha-D-mannosyl-beta-D-mannosyl-diacylchitobiosyldiphosphodolichol | cytosol | 2.4.1.132 | Alg2 | -
Glycolipid 1,6-alpha-D-mannosyltransferase (CHO) | GDP-D-mannose + Alpha-D-mannosyl-beta-D-mannosyl-diacylchitobiosyldiphosphodolichol -> GDP + H+ + (alpha-D-mannosyl)2-beta-D-mannosyl-diacetylchitobiosyldiphosphodolichol | cytosol | - | - | -
Glycolipid 1,2-alpha-D-mannosyltransferase | GDP-D-mannose + (alpha-D-mannosyl)2-beta-D-mannosyl-diacetylchitobiosyldiphosphodolichol -> GDP + H+ + (alpha-D-mannosyl)3-beta-D-mannosyl-diacetylchitodiphosphodolichol | cytosol | 2.4.1.131 | Alg11 | -
Glycolipid 1,2-alpha-D-mannosyltransferase | GDP-D-mannose + (alpha-D-mannosyl)3-beta-D-mannosyl-diacetylchitodiphosphodolichol -> GDP + H+ + (alpha-D-Mannosyl)4-beta-D-mannosyl-diacetylchitobiosyldiphosphodolichol | cytosol | 2.4.1.131 | Alg11 | -
M4mpdol flippase | (alpha-D-Mannosyl)4-beta-D-mannosyl-diacetylchitobiosyldiphosphodolichol [cytosol] -> (alpha-D-Mannosyl)4-beta-D-mannosyl-diacetylchitobiosyldiphosphodolichol [endoplasmic reticulum] | several | - | - | -
UDPglucose:dolichyl-phosphate beta-D-glucosyltransferase (CHO) | Dolichol phosphate C15H27O4P + UDPglucose -> Dolichyl beta-D-glucosyl phosphate + UDP | cytosol | 2.4.1.117 | Alg5 | -
Dolichyl beta-D-glucosyl phosphate flippase (CHO) | Dolichyl beta-D-glucosyl phosphate [cytosol] -> Dolichyl beta-D-glucosyl phosphate [endoplasmic reticulum] | several | - | - | -
Dolichyl-beta-D-glucosyl-phosphate dolichylphosphohydrolase (CHO) | Dolichyl beta-D-glucosyl phosphate + H2O -> Dolichol phosphate C15H27O4P + D-Glucose + H+ | endoplasmic reticulum | - | - | -
Dolichyl-phosphate-glucose-glycolipid alpha-glucosyltransferase (CHO) | Dolichyl beta-D-glucosyl phosphate + (alpha-D-Mannosyl)8-beta-D-mannosyl-diacetylchitobiosyldiphosphodolichol -> Dolichol phosphate C15H27O4P + Alpha-D-Glucosyl-(alpha-D-mannosyl)8-beta-D-mannosyl-diacetylchitobiosyldiphosphodolichol + H+ | endoplasmic reticulum | - | Alg6 | -
Dolichyl-phosphate-glucose-glycolipid alpha-glucosyltransferase (CHO) | Dolichyl beta-D-glucosyl phosphate + Alpha-D-Glucosyl-(alpha-D-mannosyl)8-beta-D-mannosyl-diacetylchitobiosyldiphosphodolichol -> Dolichol phosphate C15H27O4P + (alpha-D-Glucosyl)2-(alpha-D-mannosyl)8-beta-D-mannosyl-diacetylchitobiosyldiphosphodolichol + H+ | endoplasmic reticulum | - | Alg8 | -
Dolichyl-phosphate-glucose-glycolipid alpha-glucosyltransferase (CHO) | Dolichyl beta-D-glucosyl phosphate + (alpha-D-Glucosyl)2-(alpha-D-mannosyl)8-beta-D-mannosyl-diacetylchitobiosyldiphosphodolichol -> Dolichol phosphate C15H27O4P + (alpha-D-Glucosyl)3-(alpha-D-mannosyl)8-beta-D-mannosyl-diacetylchitobiosyldiphosphodolichol + H+ | endoplasmic reticulum | - | LOC100753866 | -
Dolichyl-diphosphooligosaccharide:protein-L-asparagine oligopolysaccharidotransferase (CHO) | Asn X Ser FSLASH Thr l + (alpha-D-Glucosyl)3-(alpha-D-mannosyl)8-beta-D-mannosyl-diacetylchitobiosyldiphosphodolichol -> Dolichyl diphosphate + (alpha-D-Glucosyl)3-(alpha-D-mannosyl)8-beta-D-mannosyl-diacetylchitobiosyl-L-asparagine (protein) + H+ | endoplasmic reticulum | - | Rpn2 and Ddost and Dad1 and Rpn1 | -
Dolichyl-diphosphate phosphohydrolase, human (CHO) | Dolichyl diphosphate + H2O -> Dolichol phosphate C15H27O4P + H+ + Phosphate | endoplasmic reticulum | 3.6.1.43 | Dolpp1 | -
G3m8masn transport from endoplasmic reticulum to Golgi apparatus | (alpha-D-Glucosyl)3-(alpha-D-mannosyl)8-beta-D-mannosyl-diacetylchitobiosyl-L-asparagine (protein) [endoplasmic reticulum] -> (alpha-D-Glucosyl)3-(alpha-D-mannosyl)8-beta-D-mannosyl-diacetylchitobiosyl-L-asparagine (protein) [golgi apparatus] | several | - | - | -
Endomannosidase (glc3man-producing), Golgi apparatus | (alpha-D-Glucosyl)3-(alpha-D-mannosyl)8-beta-D-mannosyl-diacetylchitobiosyl-L-asparagine (protein) + H2O -> Glucose-1,2-(2)[glucose-1,3]-mannose oligosaccharide + (alpha-D-mannosyl)7-beta-D-mannosyl-diacetylchitobiosyl-L-asparagine, isoform A (protein) | golgi apparatus | - | - | -
Mannosyl-oligosaccharide 1,2-alpha-mannosidase, Golgi apparatus | H2O + (alpha-D-mannosyl)7-beta-D-mannosyl-diacetylchitobiosyl-L-asparagine, isoform A (protein) -> (alpha-D-mannosyl)6-beta-D-mannosyl-diacetylchitobiosyl-L-asparagine (protein) + D-Mannose | golgi apparatus | - | Man1c1 | -
Mannosyl-oligosaccharide 1,2-alpha-mannosidase, Golgi apparatus | H2O + (alpha-D-mannosyl)6-beta-D-mannosyl-diacetylchitobiosyl-L-asparagine (protein) -> (alpha-D-mannosyl)5-beta-D-mannosyl-diacetylchitobiosyl-L-asparagine (protein) + D-Mannose | golgi apparatus | - | Man1c1 | -
Mannosyl-oligosaccharide 1,2-alpha-mannosidase, Golgi apparatus | H2O + (alpha-D-mannosyl)5-beta-D-mannosyl-diacetylchitobiosyl-L-asparagine (protein) -> (alpha-D-mannosyl)4-beta-D-mannosyl-diacetylchitobiosyl-L-asparagine (protein) + D-Mannose | golgi apparatus | - | Man1a1 or Man1a2 or Man1c1 | -
Alpha-1,3-mannosyl-glycoprotein 2-beta-N-acetylglucosaminyltransferase | (alpha-D-mannosyl)4-beta-D-mannosyl-diacetylchitobiosyl-L-asparagine (protein) + UDP-N-acetyl-D-glucosamine -> H+ + (N-acetyl-D-glucosaminyl-(alpha-D-mannosyl)4-beta-D-mannosyl-diacetylchitobiosyl)-L-asparagine (protein) + UDP | golgi apparatus | - | Mgat1 | -
F6T2g | GDP-L-fucose + (N-acetyl-D-glucosaminyl-(alpha-D-mannosyl)4-beta-D-mannosyl-diacetylchitobiosyl)-L-asparagine (protein) -> Fnm4masn + GDP + H+ | golgi apparatus | - | Fut8 | -
M1316M2g | Fnm4masn + H2O -> Fnm2masn + 2 D-Mannose | golgi apparatus | - | Man2a1 | -
M16NT1g | Fnm2masn + UDP-N-acetyl-D-glucosamine -> N4-{N-Acetyl-beta-D-glucosaminyl-(1,2)-alpha-D-mannosyl-(1,3)-[N-acetyl-beta-D-glucosaminyl-(1,2)-alpha-D-mannosyl-(1,6)]-beta-D-mannosyl-(1,4)-N-acetyl-beta-D-glucosaminyl-(1,4)-[alpha-L-fucosyl-(1,6)]-N-acetyl-beta-D-glucosaminyl}asparagine + H+ + UDP | golgi apparatus | - | Mgat2 | -
Beta-N-acetylglucosaminylglycopeptide beta-1,4-galactosyltransferase | N4-{N-Acetyl-beta-D-glucosaminyl-(1,2)-alpha-D-mannosyl-(1,3)-[N-acetyl-beta-D-glucosaminyl-(1,2)-alpha-D-mannosyl-(1,6)]-beta-D-mannosyl-(1,4)-N-acetyl-beta-D-glucosaminyl-(1,4)-[alpha-L-fucosyl-(1,6)]-N-acetyl-beta-D-glucosaminyl}asparagine + 2 UDPgalactose -> 2 H+ + {[galactosyl-(1,4)-N-Acetyl-glucosaminyl-(1,2)-mannosyl-(1,3)-],[N-acetyl-glucosaminyl-(1,2)-mannosyl-(1,6)-]mannosyl-(1,4)-N-acetyl-glucosaminyl-(1,4)-[fucosyl-(1,6)]-N-acetyl-glucosaminyl}asparagine + 2 UDP | golgi apparatus | - | B4galt1 or B4galt3 or B4galt2 or B4galt5 | -
Beta-galactoside alpha-2,6-sialyltransferase | 2 CMP-N-acetylneuraminate + {[galactosyl-(1,4)-N-Acetyl-glucosaminyl-(1,2)-mannosyl-(1,3)-],[N-acetyl-glucosaminyl-(1,2)-mannosyl-(1,6)-]mannosyl-(1,4)-N-acetyl-glucosaminyl-(1,4)-[fucosyl-(1,6)]-N-acetyl-glucosaminyl}asparagine -> 2 CMP + 2 H+ + PA6 | golgi apparatus | - | St6gal1 or St6gal2 | -
M13N4T1g | N4-{N-Acetyl-beta-D-glucosaminyl-(1,2)-alpha-D-mannosyl-(1,3)-[N-acetyl-beta-D-glucosaminyl-(1,2)-alpha-D-mannosyl-(1,6)]-beta-D-mannosyl-(1,4)-N-acetyl-beta-D-glucosaminyl-(1,4)-[alpha-L-fucosyl-(1,6)]-N-acetyl-beta-D-glucosaminyl}asparagine + UDP-N-acetyl-D-glucosamine -> Fn3m2masn + H+ + UDP | golgi apparatus | - | Mgat4b or Mgat4a | -
G14N4g | Fn3m2masn + 3 UDPgalactose -> 3 H+ + L3fn3m2masn + 3 UDP | golgi apparatus | - | B4galt5 or B4galt1 or B4galt2 or B4galt3 or B4galt4 or B4galt6 | -
M13N14N3T2g | L3fn3m2masn + UDP-N-acetyl-D-glucosamine -> H+ + Nl3fn3m2masn + UDP | golgi apparatus | - | B3gnt3 or B3gnt4 or B3gnt6 or B3gnt7 or B3gnt2 | -
G14N9g | Nl3fn3m2masn + UDPgalactose -> H+ + Lnl3fn3m2masn + UDP | golgi apparatus | - | B4galt5 or B4galt1 or B4galt2 or B4galt3 or B4galt4 or B4galt6 | -
S23TN10g | 3 CMP-N-acetylneuraminate + Lnl3fn3m2masn -> 3 CMP + 3 H+ + S3lnl3fn3m2masn | golgi apparatus | - | LOC100754088 or St3gal2 or St3gal3 or St3gal4 | -
S23TN5g | 3 CMP-N-acetylneuraminate + L3fn3m2masn -> 3 CMP + 3 H+ + S3l3fn3m2masn | golgi apparatus | - | LOC100754088 or St3gal2 or St3gal3 or St3gal4 | -
M16N6T1g | Fn3m2masn + UDP-N-acetyl-D-glucosamine -> Fn4m2masn + H+ + UDP | golgi apparatus | - | Mgat5 | -
G14N6g | Fn4m2masn + 4 UDPgalactose -> 4 H+ + L4fn4m2masn + 4 UDP | golgi apparatus | - | B4galt5 or B4galt1 or B4galt2 or B4galt3 or B4galt4 or B4galt6 | -
M13N14N3T4g | L4fn4m2masn + UDP-N-acetyl-D-glucosamine -> H+ + Nbl4fn4m2masn + UDP | golgi apparatus | - | B3gnt3 or B3gnt4 or B3gnt6 or B3gnt7 or B3gnt2 | -
G14N14g | Nbl4fn4m2masn + UDPgalactose -> H+ + Lnbl4fn4m2masn + UDP | golgi apparatus | - | B4galt5 or B4galt1 or B4galt2 or B4galt3 or B4galt4 or B4galt6 | -
S23TN15g | 4 CMP-N-acetylneuraminate + Lnbl4fn4m2masn -> 4 CMP + 4 H+ + S4lnbl4fn4m2masn | golgi apparatus | - | LOC100754088 or St3gal2 or St3gal3 or St3gal4 | -
M1613N1614N3T2g | L4fn4m2masn + 2 UDP-N-acetyl-D-glucosamine -> 2 H+ + N2bdl4fn4m2masn + 2 UDP | golgi apparatus | - | B3gnt3 or B3gnt4 or B3gnt6 or B3gnt7 or B3gnt2 | -
G14N18g | N2bdl4fn4m2masn + 2 UDPgalactose -> 2 H+ + L2n2bdl4fn4m2masn + 2 UDP | golgi apparatus | - | B4galt5 or B4galt1 or B4galt2 or B4galt3 or B4galt4 or B4galt6 | -
S23TN19g | 4 CMP-N-acetylneuraminate + L2n2bdl4fn4m2masn -> 4 CMP + 4 H+ + S4l2n2bdl4fn4m2masn | golgi apparatus | - | LOC100754088 or St3gal2 or St3gal3 or St3gal4 | -
M1613N3xN3T2g | L4fn4m2masn + 3 UDP-N-acetyl-D-glucosamine -> 3 H+ + N3l4fn4m2masn + 3 UDP | golgi apparatus | - | B3gnt3 or B3gnt4 or B3gnt6 or B3gnt7 or B3gnt2 | -
G14N20g | N3l4fn4m2masn + 3 UDPgalactose -> 3 H+ + L3n3l4fn4m2masn + 3 UDP | golgi apparatus | - | B4galt5 or B4galt1 or B4galt2 or B4galt3 or B4galt4 or B4galt6 | -
S23TN21g | 4 CMP-N-acetylneuraminate + L3n3l4fn4m2masn -> 4 CMP + 4 H+ + S4l3n3l4fn4m2masn | golgi apparatus | - | LOC100754088 or St3gal2 or St3gal3 or St3gal4 | -
M16N1216N3T2g | L4fn4m2masn + 2 UDP-N-acetyl-D-glucosamine -> 2 H+ + N2cdl4fn4m2masn + 2 UDP | golgi apparatus | - | B3gnt3 or B3gnt4 or B3gnt6 or B3gnt7 or B3gnt2 | -
G14N16g | N2cdl4fn4m2masn + 2 UDPgalactose -> 2 H+ + L2n2cdl4fn4m2masn + 2 UDP | golgi apparatus | - | B4galt5 or B4galt1 or B4galt2 or B4galt3 or B4galt4 or B4galt6 | -
S23TN17g | 4 CMP-N-acetylneuraminate + L2n2cdl4fn4m2masn -> 4 CMP + 4 H+ + S4l2n2cdl4fn4m2masn | golgi apparatus | - | LOC100754088 or St3gal2 or St3gal3 or St3gal4 | -
M16N12N3T2g | L4fn4m2masn + UDP-N-acetyl-D-glucosamine -> H+ + Ncl4fn4m2masn + UDP | golgi apparatus | - | B3gnt3 or B3gnt4 or B3gnt6 or B3gnt7 or B3gnt2 | -
G14N12g | Ncl4fn4m2masn + UDPgalactose -> H+ + Lncl4fn4m2masn + UDP | golgi apparatus | - | B4galt5 or B4galt1 or B4galt2 or B4galt3 or B4galt4 or B4galt6 | -
S23TN13g | 4 CMP-N-acetylneuraminate + Lncl4fn4m2masn -> 4 CMP + 4 H+ + S4lncl4fn4m2masn | golgi apparatus | - | LOC100754088 or St3gal2 or St3gal3 or St3gal4 | -
M16N16N3T2g | L4fn4m2masn + UDP-N-acetyl-D-glucosamine -> H+ + Ndl4fn4m2masn + UDP | golgi apparatus | - | B3gnt3 or B3gnt4 or B3gnt6 or B3gnt7 or B3gnt2 | -
G14N10g | Ndl4fn4m2masn + UDPgalactose -> H+ + Lndl4fn4m2masn + UDP | golgi apparatus | - | B4galt5 or B4galt1 or B4galt2 or B4galt3 or B4galt4 or B4galt6 | -
S23TN11g | 4 CMP-N-acetylneuraminate + Lndl4fn4m2masn -> 4 CMP + 4 H+ + S4lndl4fn4m2masn | golgi apparatus | - | LOC100754088 or St3gal2 or St3gal3 or St3gal4 | -
S23TN7g | 4 CMP-N-acetylneuraminate + L4fn4m2masn -> 4 CMP + 4 H+ + S4l4fn4m2masn | golgi apparatus | - | LOC100754088 or St3gal2 or St3gal3 or St3gal4 | -
M16N6T3g | N4-{N-Acetyl-beta-D-glucosaminyl-(1,2)-alpha-D-mannosyl-(1,3)-[N-acetyl-beta-D-glucosaminyl-(1,2)-alpha-D-mannosyl-(1,6)]-beta-D-mannosyl-(1,4)-N-acetyl-beta-D-glucosaminyl-(1,4)-[alpha-L-fucosyl-(1,6)]-N-acetyl-beta-D-glucosaminyl}asparagine + UDP-N-acetyl-D-glucosamine -> Fn3rm2masn + H+ + UDP | golgi apparatus | - | Mgat5 | -
G14N5g | Fn3rm2masn + 3 UDPgalactose -> 3 H+ + L3fn3rm2masn + 3 UDP | golgi apparatus | - | B4galt5 or B4galt1 or B4galt2 or B4galt3 or B4galt4 or B4galt6 | -
S23TN6g | 3 CMP-N-acetylneuraminate + L3fn3rm2masn -> 3 CMP + 3 H+ + S3l3fn3rm2masn | golgi apparatus | - | LOC100754088 or St3gal2 or St3gal3 or St3gal4 | -
M13N4T3g | Fn3rm2masn + UDP-N-acetyl-D-glucosamine -> Fn4m2masn + H+ + UDP | golgi apparatus | - | Mgat4b or Mgat4a | -
Mannosyl-oligosaccharide 1,3-1,6-alpha-mannosidase | 2 H2O + (N-acetyl-D-glucosaminyl-(alpha-D-mannosyl)4-beta-D-mannosyl-diacetylchitobiosyl)-L-asparagine (protein) -> 2 D-Mannose + (N-acetyl-D-glucosaminyl-(alpha-D-mannosyl)2-beta-D-mannosyl-diacetylchitobiosyl)-L-asparagine (protein) | golgi apparatus | - | Man2a1 or Man2a2 | -
F6T3g | GDP-L-fucose + (N-acetyl-D-glucosaminyl-(alpha-D-mannosyl)2-beta-D-mannosyl-diacetylchitobiosyl)-L-asparagine (protein) -> Fnm2masn + GDP + H+ | golgi apparatus | - | Fut8 | -
Alpha-1,6-mannosyl-glycoprotein 2-beta-N-acetylglucosaminyltransferase | (N-acetyl-D-glucosaminyl-(alpha-D-mannosyl)2-beta-D-mannosyl-diacetylchitobiosyl)-L-asparagine (protein) + UDP-N-acetyl-D-glucosamine -> H+ + ((N-acetyl-D-glucosaminyl)2-(alpha-D-mannosyl)2-beta-D-mannosyl-diacetylchitobiosyl)-L-asparagine (protein) + UDP | golgi apparatus | - | Mgat2 | -
Glycoprotein 6-alpha-L-fucosyltransferase | GDP-L-fucose + ((N-acetyl-D-glucosaminyl)2-(alpha-D-mannosyl)2-beta-D-mannosyl-diacetylchitobiosyl)-L-asparagine (protein) -> N4-{N-Acetyl-beta-D-glucosaminyl-(1,2)-alpha-D-mannosyl-(1,3)-[N-acetyl-beta-D-glucosaminyl-(1,2)-alpha-D-mannosyl-(1,6)]-beta-D-mannosyl-(1,4)-N-acetyl-beta-D-glucosaminyl-(1,4)-[alpha-L-fucosyl-(1,6)]-N-acetyl-beta-D-glucosaminyl}asparagine + GDP + H+ | golgi apparatus | - | Fut8 | -
G14N1g | ((N-acetyl-D-glucosaminyl)2-(alpha-D-mannosyl)2-beta-D-mannosyl-diacetylchitobiosyl)-L-asparagine (protein) + 2 UDPgalactose -> 2 H+ + De-Fuc form of PA6 + 2 UDP | golgi apparatus | - | B4galt5 or B4galt1 or B4galt2 or B4galt3 or B4galt4 or B4galt6 | -
S23TN2g | 2 CMP-N-acetylneuraminate + De-Fuc form of PA6 -> 2 CMP + 2 H+ + De-Fuc form of PA6 | golgi apparatus | - | LOC100754088 or St3gal2 or St3gal3 or St3gal4 | -
Alpha-1,3-mannosyl-glycoprotein 4-beta-N-acetylglucosaminyltransferase | ((N-acetyl-D-glucosaminyl)2-(alpha-D-mannosyl)2-beta-D-mannosyl-diacetylchitobiosyl)-L-asparagine (protein) + UDP-N-acetyl-D-glucosamine -> H+ + ((N-acetyl-D-glucosaminyl)3-(alpha-D-mannosyl)2-beta-D-mannosyl-diacetylchitobiosyl)-L-asparagine (protein) + UDP | golgi apparatus | - | Mgat4a or Mgat4b | -
F6T4g | GDP-L-fucose + ((N-acetyl-D-glucosaminyl)3-(alpha-D-mannosyl)2-beta-D-mannosyl-diacetylchitobiosyl)-L-asparagine (protein) -> Fn3m2masn + GDP + H+ | golgi apparatus | - | Fut8 | -
G14N2g | ((N-acetyl-D-glucosaminyl)3-(alpha-D-mannosyl)2-beta-D-mannosyl-diacetylchitobiosyl)-L-asparagine (protein) + 3 UDPgalactose -> 3 H+ + L3n3m2masn + 3 UDP | golgi apparatus | - | B4galt5 or B4galt1 or B4galt2 or B4galt3 or B4galt4 or B4galt6 | -
M13N14N3T1g | L3n3m2masn + UDP-N-acetyl-D-glucosamine -> H+ + Nl3n3m2masn + UDP | golgi apparatus | - | B3gnt3 or B3gnt4 or B3gnt6 or B3gnt7 or B3gnt2 | -
G14N7g | Nl3n3m2masn + UDPgalactose -> H+ + Lnl3n3m2masn + UDP | golgi apparatus | - | B4galt5 or B4galt1 or B4galt2 or B4galt3 or B4galt4 or B4galt6 | -
S23TN8g | 3 CMP-N-acetylneuraminate + Lnl3n3m2masn -> 3 CMP + 3 H+ + S3lnl3n3m2masn | golgi apparatus | - | LOC100754088 or St3gal2 or St3gal3 or St3gal4 | -
S23TN3g | 3 CMP-N-acetylneuraminate + L3n3m2masn -> 3 CMP + 3 H+ + S3l3n3m2masn | golgi apparatus | - | LOC100754088 or St3gal2 or St3gal3 or St3gal4 | -
Alpha-1,6-mannosyl-glycoprotein 6-beta-N-acetylglucosaminyltransferase | ((N-acetyl-D-glucosaminyl)3-(alpha-D-mannosyl)2-beta-D-mannosyl-diacetylchitobiosyl)-L-asparagine (protein) + UDP-N-acetyl-D-glucosamine -> H+ + ((N-acetyl-D-glucosaminyl)4-(alpha-D-mannosyl)2-beta-D-mannosyl-diacetylchitobiosyl)-L-asparagine (protein) + UDP | golgi apparatus | - | Mgat5 | -
F6T5g | GDP-L-fucose + ((N-acetyl-D-glucosaminyl)4-(alpha-D-mannosyl)2-beta-D-mannosyl-diacetylchitobiosyl)-L-asparagine (protein) -> Fn4m2masn + GDP + H+ | golgi apparatus | - | Fut8 | -
G14N8g | ((N-acetyl-D-glucosaminyl)4-(alpha-D-mannosyl)2-beta-D-mannosyl-diacetylchitobiosyl)-L-asparagine (protein) + 4 UDPgalactose -> 4 H+ + L4n4m2masn + 4 UDP | golgi apparatus | - | B4galt5 or B4galt1 or B4galt2 or B4galt3 or B4galt4 or B4galt6 | -
M13N14N3T3g | L4n4m2masn + UDP-N-acetyl-D-glucosamine -> H+ + Nbl4n4m2masn + UDP | golgi apparatus | - | B3gnt3 or B3gnt4 or B3gnt6 or B3gnt7 or B3gnt2 | -
G14N15g | Nbl4n4m2masn + UDPgalactose -> H+ + Lnbl4n4m2masn + UDP | golgi apparatus | - | B4galt5 or B4galt1 or B4galt2 or B4galt3 or B4galt4 or B4galt6 | -
S23TN16g | 4 CMP-N-acetylneuraminate + Lnbl4n4m2masn -> 4 CMP + 4 H+ + S4lnbl4n4m2masn | golgi apparatus | - | LOC100754088 or St3gal2 or St3gal3 or St3gal4 | -
M1613N1614N3T1g | L4n4m2masn + 2 UDP-N-acetyl-D-glucosamine -> 2 H+ + N2bdl4n4m2masn + 2 UDP | golgi apparatus | - | B3gnt3 or B3gnt4 or B3gnt6 or B3gnt7 or B3gnt2 | -
G14N19g | N2bdl4n4m2masn + 2 UDPgalactose -> 2 H+ + L2n2bdl4n4m2masn + 2 UDP | golgi apparatus | - | B4galt5 or B4galt1 or B4galt2 or B4galt3 or B4galt4 or B4galt6 | -
S23TN20g | 4 CMP-N-acetylneuraminate + L2n2bdl4n4m2masn -> 4 CMP + 4 H+ + S4l2n2bdl4n4m2masn | golgi apparatus | - | LOC100754088 or St3gal2 or St3gal3 or St3gal4 | -
M1613N3xN3T1g | L4n4m2masn + 3 UDP-N-acetyl-D-glucosamine -> 3 H+ + N3l4n4m2masn + 3 UDP | golgi apparatus | - | B3gnt3 or B3gnt4 or B3gnt6 or B3gnt7 or B3gnt2 | -
G14N21g | N3l4n4m2masn + 3 UDPgalactose -> 3 H+ + L3n3l4n4m2masn + 3 UDP | golgi apparatus | - | B4galt5 or B4galt1 or B4galt2 or B4galt3 or B4galt4 or B4galt6 | -
S23TN22g | 4 CMP-N-acetylneuraminate + L3n3l4n4m2masn -> 4 CMP + 4 H+ + S4l3n3l4n4m2masn | golgi apparatus | - | LOC100754088 or St3gal2 or St3gal3 or St3gal4 | -
M16N1216N3T1g | L4n4m2masn + 2 UDP-N-acetyl-D-glucosamine -> 2 H+ + N2cdl4n4m2masn + 2 UDP | golgi apparatus | - | B3gnt3 or B3gnt4 or B3gnt6 or B3gnt7 or B3gnt2 | -
G14N17g | N2cdl4n4m2masn + 2 UDPgalactose -> 2 H+ + L2n2cdl4n4m2masn + 2 UDP | golgi apparatus | - | B4galt5 or B4galt1 or B4galt2 or B4galt3 or B4galt4 or B4galt6 | -
S23TN18g | 4 CMP-N-acetylneuraminate + L2n2cdl4n4m2masn -> 4 CMP + 4 H+ + S4l2n2cdl4n4m2masn | golgi apparatus | - | LOC100754088 or St3gal2 or St3gal3 or St3gal4 | -
M16N12N3T1g | L4n4m2masn + UDP-N-acetyl-D-glucosamine -> H+ + Ncl4n4m2masn + UDP | golgi apparatus | - | B3gnt3 or B3gnt4 or B3gnt6 or B3gnt7 or B3gnt2 | -
G14N13g | Ncl4n4m2masn + UDPgalactose -> H+ + Lncl4n4m2masn + UDP | golgi apparatus | - | B4galt5 or B4galt1 or B4galt2 or B4galt3 or B4galt4 or B4galt6 | -
S23TN14g | 4 CMP-N-acetylneuraminate + Lncl4n4m2masn -> 4 CMP + 4 H+ + S4lncl4n4m2masn | golgi apparatus | - | LOC100754088 or St3gal2 or St3gal3 or St3gal4 | -
M16N16N3T1g | L4n4m2masn + UDP-N-acetyl-D-glucosamine -> H+ + Ndl4n4m2masn + UDP | golgi apparatus | - | B3gnt3 or B3gnt4 or B3gnt6 or B3gnt7 or B3gnt2 | -
G14N11g | Ndl4n4m2masn + UDPgalactose -> H+ + Lndl4n4m2masn + UDP | golgi apparatus | - | B4galt5 or B4galt1 or B4galt2 or B4galt3 or B4galt4 or B4galt6 | -
S23TN12g | 4 CMP-N-acetylneuraminate + Lndl4n4m2masn -> 4 CMP + 4 H+ + S4lndl4n4m2masn | golgi apparatus | - | LOC100754088 or St3gal2 or St3gal3 or St3gal4 | -
S23TN9g | 4 CMP-N-acetylneuraminate + L4n4m2masn -> 4 CMP + 4 H+ + S4l4n4m2masn | golgi apparatus | - | LOC100754088 or St3gal2 or St3gal3 or St3gal4 | -
Alpha-1,6-mannosyl-glycoprotein 4-beta-N-acetylglucosaminyltransferase | ((N-acetyl-D-glucosaminyl)4-(alpha-D-mannosyl)2-beta-D-mannosyl-diacetylchitobiosyl)-L-asparagine (protein) + UDP-N-acetyl-D-glucosamine -> H+ + ((N-acetyl-D-glucosaminyl)5-(alpha-D-mannosyl)2-beta-D-mannosyl-diacetylchitobiosyl)-L-asparagine (protein) + UDP | golgi apparatus | - | Mgat4c | -
Beta-1,4-mannosyl-glycoprotein 4-beta-N-acetylglucosaminyltransferase | ((N-acetyl-D-glucosaminyl)2-(alpha-D-mannosyl)2-beta-D-mannosyl-diacetylchitobiosyl)-L-asparagine (protein) + UDP-N-acetyl-D-glucosamine -> H+ + N-Acetyl-beta-D-glucosaminyl-1,2-alpha-D-mannosyl-1,3-(N-acetyl-beta-D-glucosaminyl-1,2-alpha-D-mannosyl-1,6)-(N-acetyl-beta-D-glucosaminyl-1,4)-beta-D-mannosyl-1,4-N-acetyl-beta-D-glucosaminyl-R + UDP | golgi apparatus | - | Mgat3 | -
M16N6T2g | ((N-acetyl-D-glucosaminyl)2-(alpha-D-mannosyl)2-beta-D-mannosyl-diacetylchitobiosyl)-L-asparagine (protein) + UDP-N-acetyl-D-glucosamine -> H+ + N3rm2masn + UDP | golgi apparatus | - | Mgat5 | -
F6T6g | GDP-L-fucose + N3rm2masn -> Fn3rm2masn + GDP + H+ | golgi apparatus | - | Fut8 | -
G14N3g | N3rm2masn + 3 UDPgalactose -> 3 H+ + L3n3rm2masn + 3 UDP | golgi apparatus | - | B4galt5 or B4galt1 or B4galt2 or B4galt3 or B4galt4 or B4galt6 | -
S23TN4g | 3 CMP-N-acetylneuraminate + L3n3rm2masn -> 3 CMP + 3 H+ + S3l3n3rm2masn | golgi apparatus | - | LOC100754088 or St3gal2 or St3gal3 or St3gal4 | -
M13N4T2g | N3rm2masn + UDP-N-acetyl-D-glucosamine -> H+ + ((N-acetyl-D-glucosaminyl)4-(alpha-D-mannosyl)2-beta-D-mannosyl-diacetylchitobiosyl)-L-asparagine (protein) + UDP | golgi apparatus | - | Mgat4b or Mgat4a | -
Mannosyl-oligosaccharide 1,2-alpha-mannosidase, Golgi apparatus | H2O + (alpha-D-mannosyl)7-beta-D-mannosyl-diacetylchitobiosyl-L-asparagine, isoform A (protein) -> (alpha-D-mannosyl)6-beta-D-mannosyl-diacetylchitobiosyl-L-asparagine (protein) + D-Mannose | golgi apparatus | - | Man1a1 or Man1a2 or Man1c1 | -
Mannosyl-oligosaccharide 1,2-alpha-mannosidase, Golgi apparatus | H2O + (alpha-D-mannosyl)6-beta-D-mannosyl-diacetylchitobiosyl-L-asparagine (protein) -> (alpha-D-mannosyl)5-beta-D-mannosyl-diacetylchitobiosyl-L-asparagine (protein) + D-Mannose | golgi apparatus | - | Man1a1 or Man1a2 or Man1c1 | -
Mannosyl-oligosaccharide glucosidase, endoplasmic reticulum | (alpha-D-Glucosyl)3-(alpha-D-mannosyl)8-beta-D-mannosyl-diacetylchitobiosyl-L-asparagine (protein) + H2O -> (alpha-D-Glucosyl)2-(alpha-D-mannosyl)8-beta-D-mannosyl-diacetylchitobiosyl-L-asparagine (protein) + D-Glucose | endoplasmic reticulum | - | Mogs | -
G2m8masn transport from endoplasmic reticulum to Golgi apparatus | (alpha-D-Glucosyl)2-(alpha-D-mannosyl)8-beta-D-mannosyl-diacetylchitobiosyl-L-asparagine (protein) [endoplasmic reticulum] -> (alpha-D-Glucosyl)2-(alpha-D-mannosyl)8-beta-D-mannosyl-diacetylchitobiosyl-L-asparagine (protein) [golgi apparatus] | several | - | - | -
Endomannosidase (glc2man-producing), Golgi apparatus | (alpha-D-Glucosyl)2-(alpha-D-mannosyl)8-beta-D-mannosyl-diacetylchitobiosyl-L-asparagine (protein) + H2O -> (2)[glucose-1,3]-mannose oligosaccharide + (alpha-D-mannosyl)7-beta-D-mannosyl-diacetylchitobiosyl-L-asparagine, isoform A (protein) | golgi apparatus | - | - | -
Mannosyl-oligosaccharide glucosidase, endoplasmic reticulum | (alpha-D-Glucosyl)2-(alpha-D-mannosyl)8-beta-D-mannosyl-diacetylchitobiosyl-L-asparagine (protein) + H2O -> (alpha-D-Glucosyl)-(alpha-D-mannosyl)8-beta-D-mannosyl-diacetylchitobiosyl-L-asparagine (protein) + D-Glucose | endoplasmic reticulum | - | Ganab and Prkcsh | -
G1m8masn transport from endoplasmic reticulum to Golgi apparatus | (alpha-D-Glucosyl)-(alpha-D-mannosyl)8-beta-D-mannosyl-diacetylchitobiosyl-L-asparagine (protein) [endoplasmic reticulum] -> (alpha-D-Glucosyl)-(alpha-D-mannosyl)8-beta-D-mannosyl-diacetylchitobiosyl-L-asparagine (protein) [golgi apparatus] | several | - | - | -
Endomannosidase (glc1man-producing), Golgi apparatus | (alpha-D-Glucosyl)-(alpha-D-mannosyl)8-beta-D-mannosyl-diacetylchitobiosyl-L-asparagine (protein) + H2O -> Glucose-1,3-mannose oligosaccharide + (alpha-D-mannosyl)7-beta-D-mannosyl-diacetylchitobiosyl-L-asparagine, isoform A (protein) | golgi apparatus | - | - | -
Mannosidase I, endoplasmic reticulum (g1m7masnB-producing) | (alpha-D-Glucosyl)-(alpha-D-mannosyl)8-beta-D-mannosyl-diacetylchitobiosyl-L-asparagine (protein) + H2O -> Glucosyl-(alpha-D-mannosyl)7-beta-D-mannosyl-diacetylchitobiosyl-L-asparagine, isoform B (protein) + D-Mannose | endoplasmic reticulum | - | LOC100756512 | -
G1m7masnC endoplasmic reticulum to Golgi transport | Glucosyl-(alpha-D-mannosyl)7-beta-D-mannosyl-diacetylchitobiosyl-L-asparagine, isoform B (protein) [endoplasmic reticulum] -> Glucosyl-(alpha-D-mannosyl)7-beta-D-mannosyl-diacetylchitobiosyl-L-asparagine, isoform B (protein) [golgi apparatus] | several | - | - | -
Endomannosidase (m6masnB2-producing), Golgi apparatus | Glucosyl-(alpha-D-mannosyl)7-beta-D-mannosyl-diacetylchitobiosyl-L-asparagine, isoform B (protein) + H2O -> Glucose-1,3-mannose oligosaccharide + (alpha-D-mannosyl)6-beta-D-mannosyl-diacetylchitobiosyl-L-asparagine (protein) | golgi apparatus | - | - | -
Mannosyl-oligosaccharide 1,2-alpha-mannosidase, Golgi apparatus | H2O + (alpha-D-mannosyl)6-beta-D-mannosyl-diacetylchitobiosyl-L-asparagine (protein) -> (alpha-D-mannosyl)5-beta-D-mannosyl-diacetylchitobiosyl-L-asparagine (protein) + D-Mannose | golgi apparatus | - | Man1a1 or Man1c1 or Man1a2 | -
Mannosyl-oligosaccharide 1,2-alpha-mannosidase, Golgi apparatus | H2O + (alpha-D-mannosyl)5-beta-D-mannosyl-diacetylchitobiosyl-L-asparagine (protein) -> (alpha-D-mannosyl)4-beta-D-mannosyl-diacetylchitobiosyl-L-asparagine (protein) + D-Mannose | golgi apparatus | - | Man1a1 or Man1a2 or Man1c1 | -
Mannosyl-oligosaccharide 1,2-alpha-mannosidase, Golgi apparatus | H2O + (alpha-D-mannosyl)6-beta-D-mannosyl-diacetylchitobiosyl-L-asparagine (protein) -> (alpha-D-mannosyl)5-beta-D-mannosyl-diacetylchitobiosyl-L-asparagine (protein) + D-Mannose | golgi apparatus | - | Man1a2 or Man1c1 or Man1a1 | -
Mannosyl-oligosaccharide 1,2-alpha-mannosidase, Golgi apparatus | H2O + (alpha-D-mannosyl)5-beta-D-mannosyl-diacetylchitobiosyl-L-asparagine (protein) -> (alpha-D-mannosyl)4-beta-D-mannosyl-diacetylchitobiosyl-L-asparagine (protein) + D-Mannose | golgi apparatus | - | Man1a2 or Man1c1 or Man1a1 | -
Mannosidase II, endoplasmic reticulum (g1m6masnB1-producing) | Glucosyl-(alpha-D-mannosyl)7-beta-D-mannosyl-diacetylchitobiosyl-L-asparagine, isoform B (protein) + H2O -> Glucosyl-(alpha-D-mannosyl)6-beta-D-mannosyl-diacetylchitobiosyl-L-asparagine (protein) + D-Mannose | endoplasmic reticulum | - | - | -
G1m6masnB1 endoplasmic reticulum to Golgi transport | Glucosyl-(alpha-D-mannosyl)6-beta-D-mannosyl-diacetylchitobiosyl-L-asparagine (protein) [endoplasmic reticulum] -> Glucosyl-(alpha-D-mannosyl)6-beta-D-mannosyl-diacetylchitobiosyl-L-asparagine (protein) [golgi apparatus] | several | - | - | -
Endomannosidase (m5masnB1-producing), Golgi apparatus | Glucosyl-(alpha-D-mannosyl)6-beta-D-mannosyl-diacetylchitobiosyl-L-asparagine (protein) + H2O -> Glucose-1,3-mannose oligosaccharide + (alpha-D-mannosyl)5-beta-D-mannosyl-diacetylchitobiosyl-L-asparagine (protein) | golgi apparatus | - | - | -
Mannosidase II, endoplasmic reticulum (g1m7masnC-producing) | (alpha-D-Glucosyl)-(alpha-D-mannosyl)8-beta-D-mannosyl-diacetylchitobiosyl-L-asparagine (protein) + H2O -> Glucosyl-(alpha-D-mannosyl)7-beta-D-mannosyl-diacetylchitobiosyl-L-asparagine, isoform C (protein) + D-Mannose | endoplasmic reticulum | - | - | -
G1m7masnC endoplasmic reticulum to Golgi transport | Glucosyl-(alpha-D-mannosyl)7-beta-D-mannosyl-diacetylchitobiosyl-L-asparagine, isoform C (protein) [endoplasmic reticulum] -> Glucosyl-(alpha-D-mannosyl)7-beta-D-mannosyl-diacetylchitobiosyl-L-asparagine, isoform C (protein) [golgi apparatus] | several | - | - | -
Endomannosidase (m6masnC-producing), Golgi apparatus | Glucosyl-(alpha-D-mannosyl)7-beta-D-mannosyl-diacetylchitobiosyl-L-asparagine, isoform C (protein) + H2O -> Glucose-1,3-mannose oligosaccharide + (alpha-D-mannosyl)6-beta-D-mannosyl-diacetylchitobiosyl-L-asparagine (protein) | golgi apparatus | - | - | -
Mannosidase I, endoplasmic reticulum (g1m6masnB1-producing) | Glucosyl-(alpha-D-mannosyl)7-beta-D-mannosyl-diacetylchitobiosyl-L-asparagine, isoform C (protein) + H2O -> Glucosyl-(alpha-D-mannosyl)6-beta-D-mannosyl-diacetylchitobiosyl-L-asparagine (protein) + D-Mannose | endoplasmic reticulum | - | LOC100756512 | -
Mannosyl-oligosaccharide glucosidase, endoplasmic reticulum | (alpha-D-Glucosyl)-(alpha-D-mannosyl)8-beta-D-mannosyl-diacetylchitobiosyl-L-asparagine (protein) + H2O -> D-Glucose + (alpha-D-mannosyl)8-beta-D-mannosyl-diacetylchitobiosyl-L-asparagine (protein) | endoplasmic reticulum | - | Ganab and Prkcsh | -
M8masn transport from ER to Golgi apparatus | (alpha-D-mannosyl)8-beta-D-mannosyl-diacetylchitobiosyl-L-asparagine (protein) [endoplasmic reticulum] -> (alpha-D-mannosyl)8-beta-D-mannosyl-diacetylchitobiosyl-L-asparagine (protein) [golgi apparatus] | several | - | - | -
Mannosyl-oligosaccharide 1,2-alpha-mannosidase, Golgi apparatus | H2O + (alpha-D-mannosyl)8-beta-D-mannosyl-diacetylchitobiosyl-L-asparagine (protein) -> (alpha-D-mannosyl)7-beta-D-mannosyl-diacetylchitobiosyl-L-asparagine, isoform A (protein) + D-Mannose | golgi apparatus | - | Man1a1 or Man1a2 or Man1c1 | -
Mannosyl-oligosaccharide 1,2-alpha-mannosidase, Golgi apparatus | H2O + (alpha-D-mannosyl)8-beta-D-mannosyl-diacetylchitobiosyl-L-asparagine (protein) -> (alpha-D-mannosyl)7-beta-D-mannosyl-diacetylchitobiosyl-L-asparagine, isoform C (protein) + D-Mannose | golgi apparatus | - | Man1a1 or Man1a2 or Man1c1 | -
Mannosyl-oligosaccharide 1,2-alpha-mannosidase, Golgi apparatus | H2O + (alpha-D-mannosyl)7-beta-D-mannosyl-diacetylchitobiosyl-L-asparagine, isoform C (protein) -> (alpha-D-mannosyl)6-beta-D-mannosyl-diacetylchitobiosyl-L-asparagine (protein) + D-Mannose | golgi apparatus | - | Man1a1 or Man1a2 or Man1c1 | -
Mannosyl-oligosaccharide 1,2-alpha-mannosidase, endoplasmic reticulum | H2O + (alpha-D-mannosyl)8-beta-D-mannosyl-diacetylchitobiosyl-L-asparagine (protein) -> (alpha-D-mannosyl)7-beta-D-mannosyl-diacetylchitobiosyl-L-asparagine, isoform B (protein) + D-Mannose | endoplasmic reticulum | - | LOC100756512 | -
M7masnB transport from endoplasmic reticulum to Golgi apparatus | (alpha-D-mannosyl)7-beta-D-mannosyl-diacetylchitobiosyl-L-asparagine, isoform B (protein) [endoplasmic reticulum] -> (alpha-D-mannosyl)7-beta-D-mannosyl-diacetylchitobiosyl-L-asparagine, isoform B (protein) [golgi apparatus] | several | - | - | -
Mannosyl-oligosaccharide 1,2-alpha-mannosidase, Golgi apparatus | H2O + (alpha-D-mannosyl)7-beta-D-mannosyl-diacetylchitobiosyl-L-asparagine, isoform B (protein) -> (alpha-D-mannosyl)6-beta-D-mannosyl-diacetylchitobiosyl-L-asparagine (protein) + D-Mannose | golgi apparatus | - | Man1a1 or Man1a2 or Man1c1 | -
Mannosyl-oligosaccharide 1,2-alpha-mannosidase, Golgi apparatus | H2O + (alpha-D-mannosyl)6-beta-D-mannosyl-diacetylchitobiosyl-L-asparagine (protein) -> (alpha-D-mannosyl)5-beta-D-mannosyl-diacetylchitobiosyl-L-asparagine (protein) + D-Mannose | golgi apparatus | - | Man1a1 or Man1a2 or Man1c1 | -
Mannosyl-oligosaccharide 1,2-alpha-mannosidase, Golgi apparatus | H2O + (alpha-D-mannosyl)7-beta-D-mannosyl-diacetylchitobiosyl-L-asparagine, isoform B (protein) -> (alpha-D-mannosyl)6-beta-D-mannosyl-diacetylchitobiosyl-L-asparagine (protein) + D-Mannose | golgi apparatus | - | Man1a1 or Man1a2 or Man1c1 | -
Dolichyl-phosphate-mannose-glycolipid alpha-mannosyltransferase (CHO) | Dolichyl phosphate D mannose C21H38O9P + (alpha-D-Mannosyl)5-beta-D-mannosyl-diacetylchitobiosyldiphosphodolichol -> Dolichol phosphate C15H27O4P + H+ + (alpha-D-Mannosyl)6-beta-D-mannosyl-diacetylchitobiosyldiphosphodolichol | endoplasmic reticulum | - | - | -
Dolichyl-phosphate-mannose-glycolipid alpha-mannosyltransferase (CHO) | Dolichyl phosphate D mannose C21H38O9P + (alpha-D-Mannosyl)6-beta-D-mannosyl-diacetylchitobiosyldiphosphodolichol -> Dolichol phosphate C15H27O4P + H+ + (alpha-D-Mannosyl)7-beta-D-mannosyl-diacetylchitobiosyldiphosphodolichol | endoplasmic reticulum | - | Alg12 | -
Dolichyl-phosphate-mannose-glycolipid alpha-mannosyltransferase (CHO) | Dolichyl phosphate D mannose C21H38O9P + (alpha-D-Mannosyl)7-beta-D-mannosyl-diacetylchitobiosyldiphosphodolichol -> Dolichol phosphate C15H27O4P + H+ + (alpha-D-Mannosyl)8-beta-D-mannosyl-diacetylchitobiosyldiphosphodolichol | endoplasmic reticulum | - | - | -
Decaprenyl synthase | Farnesyl diphosphate + 7 Isopentenyl diphosphate -> All trans Decaprenyl diphosphate + 7 Diphosphate | cytosol | 2.5.1.91 | Pdss1 and Pdss2 | -
Trans,trans,cis-geranylgeranyl diphosphate synthase | Farnesyl diphosphate + Isopentenyl diphosphate -> Diphosphate + Trans,trans,cis-Geranylgeranyl diphosphate | cytosol | 2.5.1.- | - | -
Geranylgeranyltransferase (CHO) | 15 Isopentenyl diphosphate + Trans,trans,cis-Geranylgeranyl diphosphate -> Dehydrodolichol diphosphate + 15 Diphosphate | cytosol | - | - | -

Genes: B3gnt3, Alg1, Dhdds, Rpn2, Ddost, Dad1, Rpn1, Dolpp1, Dolk, Alg6, Alg8, LOC100753866, Dpm3, Dpm2, Dpm1, Alg3, Alg12, Pdss1, Pdss2, Fut8, Alg11, Alg2, B4galt5, B4galt1, B4galt2, B4galt3, B4galt4, B4galt6, Dpagt1, LOC100773644, Alg13, Man1a1, Man1a2, Man1c1, Man2a1, Man2a2, B3gnt4, B3gnt6, B3gnt7, B3gnt2, Mgat1, Mgat4b, Mgat4a, LOC100756512, Mgat3, Mgat4c, Mgat5, Mgat2, Mogs, Ganab, Prkcsh, LOC100754088, St3gal2, St3gal3, St3gal4, St6gal1, St6gal2, Alg5

Subsystem: N-GLYCAN BIOSYNTHESIS